RAD3 (SGD:S000000973)
GO-CAM causal activity model. Organism: Saccharomyces cerevisiae S288C.

Annotated activities:
- RAD3 has 5'-3' DNA helicase activity [PMID 2827162]
- RAD3 has ATP-dependent activity, acting on DNA [PMID 2957691]
- RAD3 has damaged DNA binding [PMID 8132553]
- RAD3 acts in nucleotide-excision repair [PMID 7026973]
- RAD3 acts in positive regulation of mitotic recombination [PMID 24189665]
- RAD3 acts in regulation of mitotic recombination [PMID 9799251]
- RAD3 acts in transcription by RNA polymerase II [PMID 19818408]
Other statements:
- RAD3 (part of nucleotide-excision repair factor 3 complex) [PMID 8855246]
- RAD3 (part of transcription factor TFIIH core complex) [PMID 19818408]
- RAD3 (part of transcription factor TFIIH holo complex) [PMID 27381459]